Pathway: Antineoplastics - agents from natural products
KEGG reference pathway map07042
Class: Pathway map

## Compounds
  Camptothecin (C01897)

## References
  Skeel RT (ed). [Handbook of Cancer Chemotherapy (6th ed)] (In Japanese) Medical science international (2005)
  Fukai S. [New Drugs Today (6th ed)] (In Japanese) Jiho (1995)
  Japan Pharmaceutical Association (ed). [Face of Medecine: Structure Activity Relationship] (In Japanese) Yakuji Nippo (1999)
  Tanaka C and Kato R (eds). [New Pharmacology (4th ed)] (In Japanese) Nankodo (2002)
  Walter S. Drug Discovery: A History Wiley (2005)
  David AW et al. Foye's Principles of Medicinal Chemistry (5th ed) Lippincott Williams & Wilkins (2002)
  Bertram GK (ed). Basic & Clinical Pharmacology (9th ed) Lange (2004)
